A KEGG ortholog group

Reactions catalysed:
* ATP + Protein-L-arginine <=> ADP + Protein N(omega)-phospho-L-arginine (R11090)

Functional classification:
* KEGG Orthology (KO) > Not Included in Pathway or Brite > Unclassified: metabolism > Enzymes with EC numbers
* Enzymes > 2. Transferases > 2.7  Transferring phosphorus-containing groups > 2.7.14  Protein-arginine kinases > 2.7.14.1  this ortholog

Name of this ortholog: protein arginine kinase
KEGG ortholog K19405
Symbol: mcsB
EC: 2.7.14.1

Genes in model organisms:
* Bacillus subtilis subsp. subtilis 168: mcsB

Cross-references:
* COG: COG3869
* GO: 1990424

References:
* Elsholz AK et al. Global impact of protein arginine phosphorylation on the physiology of Bacillus subtilis. Proc Natl Acad Sci U S A 109:7451-6 (2012) doi:10.1073/pnas.1117483109
* Schmidt A et al. Quantitative phosphoproteomics reveals the role of protein arginine phosphorylation in the bacterial stress response. Mol Cell Proteomics 13:537-50 (2014) doi:10.1074/mcp.M113.032292
